NFKB-targeted therapeutics in inflammatory diseases and cancer
NF-κB in inflammation and cancer. Hongmei Mao, et al. Cell Mol Immunol. 2025 Jun 25;22(8). PMC12310982, F6

NF-κB-targeted therapeutics in inflammatory diseases and cancer. Abnormal activation of NF-κB is linked to inflammatory diseases and cancer, making this pathway an attractive therapeutic target. A Targeting the canonical and noncanonical NF-κB pathways with various small-molecule inhibitors or receptor-blocking monoclonal antibodies. B Incorporating the signaling domain of 4-1BB or OX40 into chimeric antigen receptors (CARs) in CAR-T-cell therapy promotes the activation of NF-κB, especially the NIK-dependent noncanonical NF-κB pathway, and improves the efficacy of cancer immunotherapy. The NIK pathway promotes the survival and metabolic fitness and reduces the exhaustion of CAR-T cells. The images were created with BioRender (www.biorender.com)
